# HNRNPCL2
Organism: Homo sapiens
Identifier: B2RXH8
Protein name: Heterogeneous nuclear ribonucleoprotein C-like 2

Regulation collected from pathway and interaction resources:
- Binding partners, no direction known: HNRNPC [HINT, HuRI, IntAct; PMID 33961781, 32296183]; HNRNPCL1 [HINT, HuRI, IntAct; PMID 33961781, 32296183]; RALY [HINT, HuRI; PMID 33961781]

Intercellular roles and location: intracellular